Cd44
Organism: Mus musculus
Protein name: CD44 antigen

Receptors in cell-cell communication lists:
- Has2 (Hyaluronan synthase 2): listed by Baccin 2020; most lists have ligand and receptor the other way round; membrane ligand; curators' verdict: not expressed
- Madcam1 (Mucosal addressin cell adhesion molecule 1): listed by Baccin 2020; most lists have ligand and receptor the other way round; membrane ligand; curators' verdict: not expressed
- Sele (E-selectin): listed by ConnectomeDB2025; most lists have ligand and receptor the other way round; inferred from the human pair; PMID 11402070, 29777742